Reaction: ATP (MNXM3) + ribonucleoside monophosphate (MNXM96148) = ADP (MNXM40333) + NDP (MNXM735704)
Not balanced or not checked.
Compounds:
- ATP (MNXM3; chebi:30616), C10H12N5O13P3, charge -4, SMILES NC1=NC=NC2=C1N=CN2[C@@H]1O[C@H](COP(=O)([O-])OP(=O)([O-])OP(=O)([O-])[O-])[C@@H](O)[C@H]1O
- ribonucleoside monophosphate (MNXM96148; chebi:26558)
- ADP (MNXM40333; chebi:456216), C10H12N5O10P2, charge -3, SMILES NC1=NC=NC2=C1N=CN2[C@@H]1O[C@H](COP(=O)([O-])OP(=O)([O-])[O-])[C@@H](O)[C@H]1O
- NDP (MNXM735704; seedM:cpd00354), C5H9O10P2*, charge -2, SMILES [*][C@@H]1O[C@H](COP(=O)([O-])OP(=O)([O-])O)[C@@H](O)[C@H]1O

The same reaction in each source database:
- ModelSEED: ATP + H+ + NMP = ADP + NDP

Names: ATP:nucleoside-phosphate phosphotransferase

Source identifiers: ModelSEED rxn14391
MetaNetX MNXR137920
